URB2 (Homo sapiens): relations recorded in Comparative Toxicogenomics Database

URB2 is affected by 17beta-estradiol [PMID 23019147, 31614463]; aflatoxin B1 [PMID 22100608, 27153756]; all-trans-retinoic acid [PMID 33167477]; alpha phellandrene [PMID 25075043]; atrazine [PMID 22378314]; benzo[a]pyrene diol epoxide I [PMID 20382639]; bisphenol A [PMID 29275510]; calcitriol [PMID 21592394]; cisplatin [PMID 27392435]; cobalt dichloride [PMID 19320972]; copper(II) sulfate [PMID 19549813]; cyclosporin A [PMID 20106945, 25562108]; dioxygen [PMID 26516004]; ethyl methanesulfonate [PMID 23649840]; flame retardant [PMID 27219277]; formaldehyde [PMID 20655997, 23649840]; hydrogen peroxide [PMID 20044591]; methyl methanesulfonate [PMID 23649840]; nickel atom [PMID 24768652, 25583101]; perfluorononanoic acid [PMID 32588087]; potassium dichromate [PMID 23718831]; quercetin [PMID 21632981]; ribonucleotide; testosterone [PMID 21592394]; trichostatin A [PMID 28542535].
URB2 is affected by urethane [PMID 28818685].